Organism: Homo sapiens
Type: enzyme
EC: 4.1.1.11, 4.1.1.29
General function: Involved in carboxy-lyase activity
Domains: Pyridoxal_deC (PF00282)

Associated metabolites
Pyridoxal 5'-phosphate; Cysteine sulfinic acid

Gene Ontology
Function: pyridoxal phosphate binding; cofactor binding; carboxy-lyase activity; carbon-carbon lyase activity; lyase activity; binding; catalytic activity
Process: metabolic process; cellular metabolic process; organic acid metabolic process; oxoacid metabolic process; carboxylic acid metabolic process

References
PMID 14702039, PMID 15489334, PMID 17974005, PMID 16641997

Protein: Glutamate decarboxylase-like protein 1 (gene GADL1, UniProt Q6ZQY3, HMDBP08967, locus 3p24.1-p23)